Organism: Arabidopsis thaliana
Source: AraCyc 15.0

Reaction steps:
1. ammonium + L-glutamate + ATP => H+ + L-glutamine + ADP + phosphate (EC 6.3.1.2)
   enzyme: glutamine synthetase, encoded by GLN1;1 (AT5G37600.1); Km ATP 300 µM, L-glutamate 11000 µM, ammonia 10 µM; located in cytosol; evidence: experimental, PMID 14757761
   enzyme: glutamine synthetase, encoded by GLN2 (AT5G35630.1); located in chloroplast, mitochondrion; evidence: experimental, PMID 15273293
   enzyme: glutamine synthetase, encoded by GLN1;2 (AT1G66200.3); Km ATP 1100 µM, L-glutamate 3800 µM, ammonia 2450 µM; located in cytosol; evidence: experimental, PMID 14757761
   enzyme: glutamate-ammonia ligase, encoded by GLN1;5 (AT1G48470.1); located in cytosol; evidence: author statement, computational, PMID 14757761
   enzyme: glutamine synthetase, encoded by GLN1;3 (AT3G17820.1); Km ATP 850 µM, L-glutamate 3900 µM, ammonia 1210 µM; located in cytosol; evidence: experimental, PMID 14757761
   enzyme: glutamine synthetase, encoded by GLN1;4 (AT5G16570.1); Km ATP 400 µM, L-glutamate 600 µM, ammonia 48 µM; located in cytosol; evidence: experimental, PMID 14757761
   enzyme: glutamate-ammonia ligase, encoded by AT3G53180.1; evidence: computational

Genes (7): GSR 1, GS2, GSR2, GLN1;5, GLN1.3, GLN1;4, NodGS

Pathway name: L-glutamine biosynthesis I

Identifier: GLNSYN-PWY
Synonyms: L-glutamine - L-glutamate pathway
Pathway class: L-glutamine Biosynthesis; Ammonia Assimilation
Evidence: experimental
References: PMID 10482686, 14757761, 1684022

Summary:
In addition to be a building block for protein synthesis, glutamine, along with glutamate, asparagine, and aspartate are used to transport nitrogen through out the plant, and they represent 70% total free amino acids in Arabidopsis. Nitrogen is first assimilated from the soil into glutamine and glutamate via glutamine synthetase and glutamate synthase, and later into aspartate and asparagine via aspartate aminotransferase and asparagine synthetase. 

Plants have two types of glutamine synthetase isoenzymes: one located in the cytosol (GS1) and the other in the chloroplast (GS2). The Arabidopsis GS1 is encoded by a small family of five genes, whereas GS2 is encoded by a single gene. GS1 is the major form of glutamine synthetase detected in the root. In leaves, both GS1 and GS2 are abundant. 

GS1 is induced by sucrose. GS2 is induced by light (indeed phytochrome) and sucrose. The sucrose-inductions of GS1 and GS2 are at both mRNA and enzyme activity levels. In contrast, amino acids (aspartate, asparagine, glutamate and glutamine) were shown to have an antagonistic effect on the sucrose-induction of GS1 and GS2. Thus, the metabolic regulation of GS1 and GS2 in plant is controlled by the relative ratio of carbon versus nitrogen[PMID 10482686].
